7beta-hydroxythalianol (cpd32819) in ModelSEED biochemistry

formula C30H50O2, charge 0, mass 442.724; SMILES CC(C)=CCC/C(C)=C/CC[C@@H](C)[C@@]1(C)CCC2=C1[C@@H](O)C[C@H]1C(C)(C)[C@@H](O)CC[C@]21C; InChIKey XXYQDXFKXSZMJO-AVCSPELISA-N

MetaCyc CPD-21322

Formed in:
- O2 + Reduced flavin + Thalianol <=> H2O + H+ + Flavin + 7beta-hydroxythalianol (rxn40955)
Consumed in:
- O2 + Reduced flavin + 7beta-hydroxythalianol <=> 2 H2O + H+ + Flavin + desaturated 7beta-hydroxythalianol (rxn47902)